CNL1 (SGD:S000002765)
Organism: Saccharomyces cerevisiae S288C
Type: Gene Ontology causal activity model

Annotated activities:
- CNL1 acts in endosome organization [PMID 23547030]
- CNL1 has no recorded molecular function [GO_REF:0000015]
- CNL1 acts in regulation of protein localization [PMID 23547030]
Other statements:
- CNL1 (located in cytoplasm) [PMID 14562095]
- CNL1 (part of BLOC-1 complex) [PMID 23547030]